Organism: Homo sapiens

Regulation collected from pathway and interaction resources:
Signalling regulators without a cited paper, each acts on [this gene product]: CDK9 [PhosphoPoint]
Binding partners, no direction known: MUC7 [Lit-BM-17, SPIKE; PMID 16203048, 17145710]

Intercellular roles and location: ecm, extracellular, intracellular, secreted

Target: HTN1
Identifier: P15515
Protein name: Histatin-1